SN50 peptide
Homo sapiens, Comparative Toxicogenomics Database, MeSH C118258

SN50 peptide results in decreased expression of protein:
- BCL2, BCL2A1, BIRC3 (PMID 12466137)
- BIRC2, CFLAR (PMID 12970779)

SN50 peptide results in decreased secretion of protein:
- MMP2, MMP9, PLAU (PMID 15962302)

SN50 peptide results in increased activity of protein:
- AHR (PMID 20132803)

SN50 peptide results in decreased phosphorylation of protein:
- BAD (PMID 12970779)

SN50 peptide results in increased expression of protein:
- BAX (PMID 12466137)

SN50 peptide results in decreased localization of protein:
- RELA (PMID 15090468)

Interactions in context:
- SN50 peptide inhibits the reaction [ADIPOQ protein affects the localization of RELA protein] (PMID 18931039)
- SN50 peptide inhibits the reaction [ADIPOQ protein results in increased expression of FTH1 protein] (PMID 18931039)
- SN50 peptide inhibits the reaction [TNF protein results in increased expression of AICDA mRNA] (PMID 30452740)
- SN50 peptide inhibits the reaction [APP protein results in increased expression of and results in increased cleavage of CASP1 protein] (PMID 28004443)
- SN50 peptide inhibits the reaction [APP protein results in increased expression of and results in increased cleavage of IL1B protein] (PMID 28004443)
- SN50 peptide inhibits the reaction [APP protein results in increased expression of NLRP3 protein] (PMID 28004443)
- SN50 peptide inhibits the reaction [4-(N-methyl-N-nitrosamino)-1-(3-pyridyl)-1-butanone results in decreased expression of BAD protein] (PMID 18508827)
- SN50 peptide inhibits the reaction [[Hydrogen Peroxide results in increased expression of TP53 protein] which results in increased expression of BAX protein] (PMID 15081873)
- SN50 peptide inhibits the reaction [4-(N-methyl-N-nitrosamino)-1-(3-pyridyl)-1-butanone results in increased expression of BCL2 protein] (PMID 18508827)
- SN50 peptide inhibits the reaction [4-(N-methyl-N-nitrosamino)-1-(3-pyridyl)-1-butanone results in increased expression of BIRC3 protein] (PMID 18508827)
- SN50 peptide inhibits the reaction [melamine results in increased expression of CCL2 mRNA] (PMID 22915474)
- SN50 peptide inhibits the reaction [4-(N-methyl-N-nitrosamino)-1-(3-pyridyl)-1-butanone results in increased expression of CDKN1A protein] (PMID 18508827)
- SN50 peptide inhibits the reaction [[Hydrogen Peroxide results in increased expression of TP53 protein] which results in increased expression of CDKN1A protein] (PMID 15081873)
- SN50 peptide inhibits the reaction [Acids results in increased expression of CXCL8 mRNA] (PMID 19074641)
- SN50 peptide inhibits the reaction [Acids results in increased secretion of CXCL8 protein] (PMID 19074641)
- SN50 peptide inhibits the reaction [Glucose results in increased expression of FN1 mRNA] (PMID 12388107)
- SN50 peptide inhibits the reaction [Glucose results in increased expression of FN1 protein] (PMID 12388107)
- [SN50 peptide affects the localization of [RELA protein binds to NFKB1 protein]] inhibits the reaction [Tretinoin results in increased expression of GRIN1 protein] (PMID 18280257)
- SN50 peptide inhibits the reaction [sulforaphane results in increased expression of GSTA1 mRNA] (PMID 15090468)
- SN50 peptide inhibits the reaction [4-(N-methyl-N-nitrosamino)-1-(3-pyridyl)-1-butanone results in increased expression of HMOX1 protein] (PMID 18508827)
- SN50 peptide inhibits the reaction [TNF protein results in increased expression of ICAM1 mRNA] (PMID 33684389)
- SN50 peptide inhibits the reaction [TNF protein results in increased expression of ICAM1 protein] (PMID 33684389)
- SN50 peptide inhibits the reaction [Acids results in increased expression of IL6 mRNA] (PMID 19074641)
- SN50 peptide inhibits the reaction [Acids results in increased secretion of IL6 protein] (PMID 19074641)
- SN50 peptide inhibits the reaction [melamine results in increased expression of IL6 mRNA] (PMID 22915474)
- SN50 peptide inhibits the reaction [TNF protein results in increased expression of [ITGA4 protein binds to ITGB1 protein]] (PMID 21875580)
- [Auranofin co-treated with SN50 peptide] results in decreased expression of MCL1 protein (PMID 20542334)
- SN50 peptide inhibits the reaction [[Hydrogen Peroxide results in increased expression of TP53 protein] which results in increased expression of MSH2 protein] (PMID 15081873)
- [SN50 peptide affects the localization of [RELA protein binds to NFKB1 protein]] inhibits the reaction [Tretinoin results in increased expression of SOD2 protein] (PMID 18280257)
- SN50 peptide inhibits the reaction [4-(N-methyl-N-nitrosamino)-1-(3-pyridyl)-1-butanone results in increased activity of NFKB1 protein] (PMID 18508827)
- SN50 peptide inhibits the reaction [Hydrogen Peroxide affects the localization of NFKB1 protein] (PMID 15081873)
- SN50 peptide inhibits the reaction [Hydrogen Peroxide results in increased expression of NFKB1 protein] (PMID 15081873)
- SN50 peptide inhibits the reaction [Chlorpyrifos results in increased expression of PTGS2 protein] (PMID 24793810)
- SN50 peptide inhibits the reaction [Homocysteine results in increased expression of PTGS2 mRNA] (PMID 25888188)
- SN50 peptide inhibits the reaction [Acids results in increased activity of RELA protein] (PMID 19074641)
- SN50 peptide inhibits the reaction [Cannabidiol results in increased localization of RELA protein] (PMID 33864076)
- SN50 peptide inhibits the reaction [Glucose results in increased activity of RELA protein] (PMID 12388107)
- SN50 peptide inhibits the reaction [Hydrogen Peroxide affects the localization of RELA protein] (PMID 15081873)
- SN50 peptide inhibits the reaction [Hydrogen Peroxide results in increased expression of RELA protein] (PMID 15081873)
- SN50 peptide results in decreased localization of and results in decreased activity of RELA protein (PMID 12466137)
- SN50 peptide inhibits the reaction [1-Methyl-4-phenylpyridinium results in increased activity of SOD2 protein] (PMID 10737593)
- SN50 peptide inhibits the reaction [Tetradecanoylphorbol Acetate results in increased activity of SOD2 protein] (PMID 12161520)
- SN50 peptide inhibits the reaction [Tetradecanoylphorbol Acetate results in increased expression of SOD2 mRNA] (PMID 12161520)
- SN50 peptide inhibits the reaction [Tretinoin results in increased activity of STS protein] (PMID 16178010)
- SN50 peptide inhibits the reaction [Raloxifene Hydrochloride results in increased activity of TERT protein] (PMID 16798746)
- SN50 peptide inhibits the reaction [melamine results in increased expression of TGFB1 mRNA] (PMID 22915474)
- SN50 peptide inhibits the reaction [melamine results in increased expression of TGFB1 protein] (PMID 22915474)
- SN50 peptide inhibits the reaction [TNF protein results in increased expression of TNFRSF21 mRNA] (PMID 11753679)
- SN50 peptide inhibits the reaction [TNF protein results in increased expression of TNFRSF21 protein] (PMID 11753679)
- SN50 peptide inhibits the reaction [TNF protein results in increased expression of VCAM1 mRNA] (PMID 33684389)
- SN50 peptide inhibits the reaction [TNF protein results in increased expression of VCAM1 protein] (PMID 33684389)
- SN50 peptide inhibits the reaction [Hydrogen Peroxide results in increased expression of TP53 protein] (PMID 15081873)
- SN50 peptide inhibits the reaction [melamine results in increased expression of VCAM1 mRNA] (PMID 22915474)

Effects on cell and tissue processes:
- SN50 peptide inhibits the reaction [Hydrogen Peroxide results in increased apoptotic process], in Nervous System, Cell Line, Tumor (PMID 15081873)
- SN50 peptide inhibits the reaction [Chlorpyrifos results in decreased cell population proliferation], in Brain, Cell Line, Tumor (PMID 24793810)
- SN50 peptide inhibits the reaction [Particulate Matter results in increased cell population proliferation], in Pulmonary Alveoli, Epithelial Cells, Cell Line, Tumor (PMID 16455839)
- SN50 peptide inhibits the reaction [Vehicle Emissions results in increased cell population proliferation], in Pulmonary Alveoli, Epithelial Cells, Cell Line, Tumor (PMID 16455839)
- SN50 peptide inhibits the reaction [TNF protein results in increased heterotypic cell-cell adhesion], in Aorta, Endothelial Cells, Cells, Cultured (PMID 33684389)
- SN50 peptide affects positive regulation of apoptotic process, in Lung, Epithelial Cells, Cell Line, Tumor (PMID 23454527)
- SN50 peptide inhibits the reaction [Cannabidiol results in increased positive regulation of cell death], in Brain, Tumor Cells, Cultured (PMID 33864076)
- SN50 peptide inhibits the reaction [Lipopolysaccharides results in increased positive regulation of NF-kappaB transcription factor activity], in Neural Stem Cells, Cell Line, Tumor (PMID 20943775)
